Guanidine
Rattus norvegicus, Comparative Toxicogenomics Database, MeSH D019791

Interactions in context:
- Guanidine inhibits the reaction [SLC22A3 protein results in increased uptake of 1-Methyl-4-phenylpyridinium] (PMID 9830022)
